MNXR101032: 3-Sulfoalanine carboxy-lyase

Reaction: CO2 (MNXM13) + taurine (MNXM282) = H(+) (MNXM1) + L-cysteate (MNXM713)
Mass and charge balanced.
Compounds:
- CO2 (MNXM13; chebi:16526), CO2, charge 0, SMILES O=C=O
- taurine (MNXM282; chebi:507393), C2H7NO3S, charge 0, SMILES [NH3+]CCS(=O)(=O)[O-]
- H(+) (MNXM1; mnx:PROTON), H, charge 1, SMILES [H+]
- L-cysteate (MNXM713; chebi:58090), C3H6NO5S, charge -1, SMILES [NH3+][C@@H](CS(=O)(=O)[O-])C(=O)[O-]
EC numbers: 4.1.1.-; 4.1.1.122 (L-cysteate decarboxylase); 4.1.1.15 (glutamate decarboxylase); 4.1.1.29 (sulfinoalanine decarboxylase)

The same reaction in each source database:
- BiGG LCYSTCBOXL (3-Sulfoalanine carboxy-lyase): CO2 CO2 + Taurine C2H7NO3S = H+ + L-Cysteate
- BiGG SALADC2 (Sulfinoalanine decarboxylase): CO2 CO2 + Taurine C2H7NO3S = L-Cysteate
- KEGG R01682 (3-sulfo-L-alanine carboxy-lyase (taurine-forming)): L-Cysteate <=> Taurine + CO2
- MetaCyc CYSTAUR-RXN: H+ + L-cysteate => taurine + CO2
- Rhea 25221: L-cysteate + H(+) = taurine + CO2
- ModelSEED rxn01231 (3-Sulfo-L-alanine carboxy-lyase (taurine-forming); 3-Sulfoalanine carboxy-lyase; R01682): H+ + L-Cysteate = CO2 + Taurine
- VMH LCYSTCBOXL: h + L-cysteate(1-) => Carbon dioxide + Taurine
